TIMP2
Type: protein
Organism: Homo sapiens
Identifier: P16035
Protein name: Metalloproteinase inhibitor 2

Curated causal relations that act on it:
- PTTG1 (Securin) down-regulates the quantity of TIMP2 (indirect).
  Evidence (PMID 19351864; Homo sapiens): Suppressing PTTG expression by siRNA decreased cell motility in both PTTG-HA/EC9706 and KYSE150 cells. By using mass spectrometric analysis, we identified that PTTG up-regulated S100A4 and galectin-1 secretion and down-regulated tissue inhibitor of metalloproteinase-2 secretion to the culture media.
- DNMT3A (DNA (cytosine-5)-methyltransferase 3A) represses the expression of TIMP2 by transcriptional regulation (indirect).
  Evidence (PMID 19786833; Homo sapiens): Based on one of these publications, we here showed that the interaction of Dnmt3a with c-myc promote the specific methylation of CG dinucleotides localized in c-myc boxes of promoter regions of CDKN2a, CCND1 and TIMP2 genes. Acellular experiments corroborated and complemented these results by revealing that the specificity of consensus sequence for DNA methylation of Dnmt3a is increased in presence of c-myc.